NR2F6
Organism: Homo sapiens
Identifier: P10588
Protein name: Nuclear receptor subfamily 2 group F member 6

Regulation collected from pathway and interaction resources:
- NR2F2 (COUP transcription factor 2) activates NR2F6 [HINT, HPRD, IntAct, Lit-BM-17, SPIKE, SignaLink3; PMID 10318855, 33961781, 15604093, 23331499]
- RXRA (Retinoic acid receptor RXR-alpha) activates NR2F6 [SignaLink3; PMID 23331499, 8119938]
- PRKCD (Protein kinase C delta type) inhibits NR2F6 [PhosphoSite, SIGNOR, iPTMnet; PMID 18701084]
- Signalling regulators without a cited paper, each acts on NR2F6: PRKCA, PRKCQ [PhosphoSite, iPTMnet]
- CREB1 (Cyclic AMP-responsive element-binding protein 1) represses transcription of NR2F6 [SIGNOR, TRRUST, DoRothEA confidence D; PMID 15955695]
- ESRRA (Steroid hormone receptor ERR1) represses transcription of NR2F6 [ARACNe-GTEx, SIGNOR, TRRUST, DoRothEA confidence A; PMID 15955695]
- Small molecules without a cited paper, each acts on NR2F6: 10288191, 11707110, 16222096 [CancerDrugsDB]
- Phosphorylation at Ser83 by PRKCD [PhosphoSite, SIGNOR; PMID 18701084]; PRKCQ [PhosphoSite]; PRKCA [PhosphoSite]
- Binding partners, no direction known: NR3C1 [HPRD, MPPI; PMID 10713182]

Intercellular roles and location: intracellular, receptor
SignaLink pathways: Nuclear hormone receptor